Organism: Homo sapiens
Modification: phosphorylation

Substrates and sites (the sources may list a subunit or partner of the modifying enzyme):
[this protein]: Ser1039 [HPRD, KEA, PhosphoSite, SIGNOR, phosphoELM; PMID 10064595]

Enzyme: PIK3CD
Protein name: Phosphatidylinositol 4,5-bisphosphate 3-kinase catalytic subunit delta isoform